A drug group

The drug group described above: Glutathione
KEGG drug group DG01158

Members
D00014  Glutathione (JP18)  <JP>
D08025  Glutathione sodium salt

Comment
ATC code: V03AB32
